quinone
Gallus gallus, Comparative Toxicogenomics Database, MeSH C004532

Quinone results in increased activity of protein:
- MYB (PMID 15935814)

Quinone results in increased phosphorylation of protein:
- MYB (PMID 15935814)

Quinone results in decreased expression of protein:
- NFKBIA (PMID 24213144)

Effects on cell and tissue processes:
- catalase-polyethylene glycol inhibits the reaction [quinone results in increased p38MAPK cascade], in Erythroblasts, Cell Line (PMID 24213144)
- [[quinone results in increased abundance of Reactive Oxygen Species] which results in increased p38MAPK cascade] which results in increased regulation of NIK/NF-kappaB signaling, in Erythroblasts, Cell Line (PMID 24213144)
- quinone results in increased p38MAPK cascade, in Erythroblasts, Cell Line (PMID 24213144)
- catalase-polyethylene glycol inhibits the reaction [quinone results in increased regulation of NIK/NF-kappaB signaling], in Erythroblasts, Cell Line (PMID 24213144)
- [quinone results in increased abundance of Reactive Oxygen Species] which results in increased regulation of NIK/NF-kappaB signaling, in Erythroblasts, Cell Line (PMID 24213144)
- quinone results in increased regulation of NIK/NF-kappaB signaling, in Erythroblasts, Cell Line (PMID 24213144)
- SB 203580 inhibits the reaction [quinone results in increased regulation of NIK/NF-kappaB signaling], in Erythroblasts, Cell Line (PMID 24213144)
